Pathway figure: Iron metabolic reprogramming in GBM cells
Paper: Targeting metabolic reprogramming in glioblastoma as a new strategy to overcome therapy resistance. Simona D’Aprile, et al. Front Cell Dev Biol. 2025;13(NA). PMC11897528, F4
Automatic matches of the figure's words to Homo sapiens gene names (unchecked): HIF1A, TFRC, MAPKAP1, MTOR, RICTOR, MLST8, AKT1, AKT2, AKT3, PDP1, DLAT, DLD, PDHA1, PDHA2, PDHB, PDHX, GSK3A, GSK3B, PKM, PKLR, H1-0, H1-1, H1-2, H1-3, H1-4, H1-5, H1-6, H1-7, H1-8, H1-10, H2AB1, H2AJ, H2AZ2, H2AX, MACROH2A1, MACROH2A2, H2AZ1, H2AC1, H2AC6, H2AC7, H2AC12, H2AC14, H2AC21, H2AC20, H2AC25, H2BC1, H2BC3, H2BC5, H2BC9, H2BC11, H2BC12, H2BC13, H2BC14, H2BC15, H2BC17, H2BC18, H2BC19P, H2BC20P, H2BC21, H2BC26, H2BC12L, H2BW2, H2BW1, H3-4, H3-5, H4C7, FTL, FTH1

Caption: Iron metabolic reprogramming in GBM cells. Iron is an essential contributor for metabolic reprogramming in cancer cells, supporting key processes such as DNA synthesis, energy production and cell proliferation. (1) In the hypoxic TME, the expression of HIF-1α is increased, leading to an upregulation of ferritin (FTL/FTH) and TfR1, which enhances iron uptake and storage to sustain GBM cell growth. (2) The accumulation of iron triggers the activation of AKT signaling pathway, which phosphorylates and inhibits GSK3β. (3) This inhibition prevents the degradation of β-catenin, (4) allowing β-catenin to accumulate and to translocate into the nucleus, where it binds to transcription factors and activates genes involved in cell proliferation. Additionally, the RTK/mTORC2 signaling pathway contributes to the metabolic reprogramming of GBM cells. (5-6) Activation of mTORC2 by the RTK promotes PDH activity in the mitochondria where, (7) by interacting with the transcription co-activator PKM2 enhances the conversion of pyruvate into acetyl-CoA. (8) In the nucleus, acetyl-CoA serves to histone acetylation, (9) a process that promotes the transcription of iron-related genes, such as TfR1, FTL and FTH1, further increasing iron uptake and driving tumor growth. TME: tumor microenvironment; HIF-1α: hypoxia-inducible factor 1 subunit alpha; FTL, ferritin light chain; FTH, ferritin heavy chain; TfR1, transferrin receptor 1; AKT, protein kinase B; GSK3β, Glycogen synthase kinase-3 beta; RTK, receptor tyrosine kinase; mTORC2, mTOR2 complex; PDH, pyruvate dehydrogenase; PKM2, pyruvate kinase isozymes M2
